Caption: Methionine metabolic pathway during Chinese fir seed filling. The proteins identified in our study as being significantly up- or down-regulated are shown with the corresponding grading.
Paper: Proteome profiling of early seed development in Cunninghamia lanceolata (Lamb.) Hook. Jisen Shi, et al. J Exp Bot. 2010 May;61(9):2367-2381. PMC2877891, F4
Pathway figure: Methionine metabolic pathway during Chinese fir seed filling
